Relations of Homo sapiens PFKM in Recon X, through Pathway Commons
Pathway Commons derived these pairs by rule from the database's reactions. Any PMIDs belong to those reactions, and may not test the pair.

PFKM catalyses a step that follows the step catalysed by ACAA1 [PMID 340460, 2115809, 2923620, 3338458, 3597357, 4062874 and 8 more]; ACAA2 [PMID 340460, 2115809, 2923620, 3338458, 3597357, 4062874 and 8 more]; ACSL1 [PMID 1735445, 1988962, 2355017, 6361812, 7892212, 9784915 and 1 more]; ACSL3 [PMID 1735445, 1988962, 2355017, 6361812, 7892212, 9784915 and 1 more]; ACSL4 [PMID 1735445, 1988962, 2355017, 6361812, 7892212, 9784915 and 1 more]; ACSL5 [PMID 1735445, 1988962, 2355017, 6361812, 7892212, 9784915 and 1 more]; ACSS1 [PMID 7061426, 7150652, 8717435, 16906315]; ACSS2 [PMID 7061426, 7150652, 8717435, 16906315]; ACSS3 [PMID 7061426, 7150652, 8717435, 16906315]; ALDH1B1 [PMID 340460, 2115809, 2923620, 3338458, 8401296, 8549872 and 7 more]; ALDH2 [PMID 340460, 2115809, 2923620, 3338458, 8401296, 8549872 and 7 more]; ALDH3A2 [PMID 340460, 2115809, 2923620, 3338458, 8401296, 8549872 and 7 more]; ALDH7A1 [PMID 340460, 2115809, 2923620, 3338458, 8401296, 8549872 and 7 more]; ALDH9A1 [PMID 340460, 2115809, 2923620, 3338458, 8401296, 8549872 and 7 more]; ALDOB [PMID 340460, 2115809, 2923620, 2996495, 3338458, 6284103 and 10 more]; ALDOC [PMID 340460, 2115809, 2923620, 2996495, 3338458, 6284103 and 10 more]; CFAP410 [PMID 1968061]; COQ3 [PMID 340460, 1965190, 2115809, 2923620, 3338458, 7380842 and 9 more]; CRAT [PMID 1735445, 1988962, 2355017, 3759988, 6361812, 7892212 and 1 more]; DHODH [PMID 340460, 2115809, 2923620, 3338458, 8401296, 8549872 and 7 more]; ELOVL1 [PMID 1735445, 1988962, 2355017, 6361812, 7892212, 10970790]; ENTPD1 [PMID 340460, 2115809, 2923620, 3081514, 3338458, 8401296 and 6 more]; ENTPD3 [PMID 340460, 2115809, 2923620, 3081514, 3338458, 8401296 and 6 more]; ENTPD8 [PMID 340460, 2115809, 2923620, 3081514, 3338458, 8401296 and 6 more]; ETFDH [PMID 340460, 2115809, 2923620, 3338458, 8401296, 8549872 and 7 more].
PFKM catalyses a step that follows the step catalysed by FBP2; GGH [PMID 1968061, 2867095, 9614206, 11375437]; GK [PMID 340460, 2115809, 2923620, 3338458, 8401296, 8549872 and 5 more]; GK2 [PMID 340460, 2115809, 2923620, 3338458, 8401296, 8549872 and 5 more]; GNPDA1 [PMID 2960695, 4241008, 6444721, 6451249, 7825568, 8117307 and 4 more]; GNPDA2 [PMID 2960695, 4241008, 6444721, 6451249, 7825568, 8117307 and 4 more]; GPD1 [PMID 340460, 2115809, 2923620, 3338458, 7772607, 8401296 and 7 more]; GPD2 [PMID 340460, 2115809, 2923620, 3338458, 8401296, 8549872 and 6 more]; GPI [PMID 819039, 2241164, 4241008, 8530082, 19064002]; HADHB [PMID 340460, 2115809, 2923620, 3338458, 3597357, 4062874 and 8 more]; HK1; HK2; HK3; HKDC1; HMGCR [PMID 1735445, 1988962, 2355017, 2991281, 6361812, 7892212]; IDH1 [PMID 1735445, 1988962, 2355017, 6361812, 7892212]; IDH2 [PMID 1735445, 1988962, 2355017, 6361812, 7892212]; LEFTY1 [PMID 340460, 2115809, 2923620, 3338458, 3597357, 8401296 and 7 more]; MARK1 [PMID 1968061]; MPI [PMID 4241008]; MYO5B [PMID 340460, 2115809, 2923620, 3338458, 3597357, 4062874 and 8 more]; NDUFA1 [PMID 340460, 2115809, 2923620, 3338458, 7180843, 8401296 and 8 more]; NDUFA10 [PMID 340460, 2115809, 2923620, 3338458, 7180843, 8401296 and 8 more]; NDUFA11 [PMID 340460, 2115809, 2923620, 3338458, 7180843, 8401296 and 8 more]; NDUFA12 [PMID 340460, 2115809, 2923620, 3338458, 7180843, 8401296 and 8 more].
PFKM catalyses a step that follows the step catalysed by NDUFA13 [PMID 340460, 2115809, 2923620, 3338458, 7180843, 8401296 and 8 more]; NDUFA2 [PMID 340460, 2115809, 2923620, 3338458, 7180843, 8401296 and 8 more]; NDUFA3 [PMID 340460, 2115809, 2923620, 3338458, 7180843, 8401296 and 8 more]; NDUFA4 [PMID 340460, 2115809, 2923620, 3338458, 7180843, 8401296 and 8 more]; NDUFA5 [PMID 340460, 2115809, 2923620, 3338458, 7180843, 8401296 and 8 more]; NDUFA6 [PMID 340460, 2115809, 2923620, 3338458, 7180843, 8401296 and 8 more]; NDUFA7 [PMID 340460, 2115809, 2923620, 3338458, 7180843, 8401296 and 8 more]; NDUFA8 [PMID 340460, 2115809, 2923620, 3338458, 7180843, 8401296 and 8 more]; NDUFA9 [PMID 340460, 2115809, 2923620, 3338458, 7180843, 8401296 and 8 more]; NDUFAB1 [PMID 340460, 2115809, 2923620, 3338458, 7180843, 8401296 and 8 more]; NDUFB1 [PMID 340460, 2115809, 2923620, 3338458, 7180843, 8401296 and 8 more]; NDUFB10 [PMID 340460, 2115809, 2923620, 3338458, 7180843, 8401296 and 8 more]; NDUFB2 [PMID 340460, 2115809, 2923620, 3338458, 7180843, 8401296 and 8 more]; NDUFB3 [PMID 340460, 2115809, 2923620, 3338458, 7180843, 8401296 and 8 more]; NDUFB4 [PMID 340460, 2115809, 2923620, 3338458, 7180843, 8401296 and 8 more]; NDUFB5 [PMID 340460, 2115809, 2923620, 3338458, 7180843, 8401296 and 8 more]; NDUFB6 [PMID 340460, 2115809, 2923620, 3338458, 7180843, 8401296 and 8 more]; NDUFB7 [PMID 340460, 2115809, 2923620, 3338458, 7180843, 8401296 and 8 more]; NDUFB8 [PMID 340460, 2115809, 2923620, 3338458, 7180843, 8401296 and 8 more]; NDUFB9 [PMID 340460, 2115809, 2923620, 3338458, 7180843, 8401296 and 8 more]; NDUFC1 [PMID 340460, 2115809, 2923620, 3338458, 7180843, 8401296 and 8 more]; NDUFC2 [PMID 340460, 2115809, 2923620, 3338458, 7180843, 8401296 and 8 more]; NDUFS1 [PMID 340460, 2115809, 2923620, 3338458, 7180843, 8401296 and 8 more]; NDUFS2 [PMID 340460, 2115809, 2923620, 3338458, 7180843, 8401296 and 8 more]; NDUFS3 [PMID 340460, 2115809, 2923620, 3338458, 7180843, 8401296 and 8 more].
PFKM catalyses a step that follows the step catalysed by NDUFS4 [PMID 340460, 2115809, 2923620, 3338458, 7180843, 8401296 and 8 more]; NDUFS5 [PMID 340460, 2115809, 2923620, 3338458, 7180843, 8401296 and 8 more]; NDUFS6 [PMID 340460, 2115809, 2923620, 3338458, 7180843, 8401296 and 8 more]; NDUFS7 [PMID 340460, 2115809, 2923620, 3338458, 7180843, 8401296 and 8 more]; NDUFS8 [PMID 340460, 2115809, 2923620, 3338458, 7180843, 8401296 and 8 more]; NDUFV1 [PMID 340460, 2115809, 2923620, 3338458, 7180843, 8401296 and 8 more]; NDUFV2 [PMID 340460, 2115809, 2923620, 3338458, 7180843, 8401296 and 8 more]; NDUFV3 [PMID 340460, 2115809, 2923620, 3338458, 7180843, 8401296 and 8 more]; NME1 [PMID 1735445, 1988962, 2355017, 6361812, 7892212]; NME1-NME2 [PMID 1735445, 1988962, 2355017, 6361812, 7892212]; NME2 [PMID 1735445, 1988962, 2355017, 6361812, 7892212]; NME3 [PMID 1735445, 1988962, 2355017, 6361812, 7892212]; NME4 [PMID 1735445, 1988962, 2355017, 6361812, 7892212]; NME5 [PMID 1735445, 1988962, 2355017, 6361812, 7892212]; NME6 [PMID 1735445, 1988962, 2355017, 6361812, 7892212]; NME7 [PMID 1735445, 1988962, 2355017, 6361812, 7892212]; PFKFB1 [PMID 2960695, 4241008, 6444721, 6451249, 7574501, 7825568 and 10 more]; PFKFB2 [PMID 4241008, 11069105]; PFKFB3 [PMID 4241008, 17499765]; PFKFB4 [PMID 4241008, 8830046]; PFKL [PMID 1968061]; PFKP [PMID 1968061]; PKLR [PMID 1735445, 1988962, 2355017, 6361812, 7892212]; PKM [PMID 1735445, 1988962, 2355017, 6361812, 7892212]; PNPO [PMID 340460, 2115809, 2198022, 2923620, 3338458, 4052378 and 10 more].
PFKM catalyses a step that follows the step catalysed by PPCDC [PMID 438652, 1735445, 1988962, 2355017, 6173037, 6361812 and 4 more]; PYCR1 [PMID 340460, 2115809, 2923620, 3338458, 3597357, 8401296 and 7 more]; PYCR2 [PMID 340460, 2115809, 2923620, 3338458, 3597357, 8401296 and 7 more]; PYCR3 [PMID 340460, 2115809, 2923620, 3338458, 3597357, 8401296 and 7 more]; SLC17A6 [PMID 1968061, 11432869, 12811560, 15383652]; SLC17A7 [PMID 1968061, 11432869, 12811560, 15383652]; SLC17A8 [PMID 1968061, 11432869, 12811560, 15383652]; SLC27A2 [PMID 1735445, 1988962, 2355017, 6361812, 7892212, 9784915 and 1 more]; SLC27A5 [PMID 1735445, 1988962, 2355017, 6361812, 6639941, 7892212]; SLC3A2 [PMID 1968061, 14770310]; SLC7A11 [PMID 1968061, 14770310]; SOAT1 [PMID 1735445, 1988962, 2355017, 6361812, 7892212, 8407899 and 1 more]; TALDO1 [PMID 2960695, 4241008, 6444721, 6451249, 7825568, 8117307 and 3 more]; TKT [PMID 2960695, 4241008, 6444721, 6451249, 7825568, 8117307 and 2 more]; TKTL2 [PMID 4241008]; TUSC3 [PMID 340460, 2115809, 2923620, 3338458, 7180843, 8401296 and 8 more]; VNN1 [PMID 340460, 2115809, 2923620, 3338458, 8401296, 8549872 and 7 more]; VNN2 [PMID 340460, 2115809, 2923620, 3338458, 8401296, 8549872 and 7 more]; VNN3P [PMID 340460, 2115809, 2923620, 3338458, 8401296, 8549872 and 7 more].
PFKM catalyses a step that precedes the step catalysed by ACAA1 [PMID 340460, 1735445, 1988962, 2115809, 2355017, 2923620 and 14 more]; ACAA2 [PMID 340460, 1735445, 1988962, 2115809, 2355017, 2923620 and 14 more]; ACAT1 [PMID 1735445, 1988962, 2355017, 6361812, 7892212, 8584017]; ACAT2 [PMID 1735445, 1988962, 2355017, 6361812, 7892212, 8584017]; ACSL1 [PMID 1735445, 1988962, 2355017, 6361812, 7892212, 9784915 and 1 more]; ACSL3 [PMID 1735445, 1988962, 2355017, 6361812, 7892212, 9784915 and 1 more]; ACSL4 [PMID 1735445, 1988962, 2355017, 6361812, 7892212, 9784915 and 1 more]; ACSL5 [PMID 1735445, 1988962, 2355017, 6361812, 7892212, 9784915 and 2 more]; ALDH1B1 [PMID 340460, 2115809, 2923620, 3338458, 8401296, 8549872 and 7 more]; ALDH2 [PMID 340460, 2115809, 2923620, 3338458, 8401296, 8549872 and 7 more]; ALDH3A2 [PMID 340460, 2115809, 2923620, 3338458, 8401296, 8549872 and 7 more]; ALDH7A1 [PMID 340460, 2115809, 2923620, 3338458, 8401296, 8549872 and 7 more]; ALDH9A1 [PMID 340460, 2115809, 2923620, 3338458, 8401296, 8549872 and 7 more]; ALDOB [PMID 340460, 2115809, 2469152, 2923620, 2960695, 2996495 and 20 more]; ALDOC [PMID 340460, 2115809, 2923620, 2960695, 2996495, 3338458 and 20 more]; ALPG [PMID 340460, 2115809, 2923620, 3042787, 3338458, 8401296 and 6 more]; ALPI [PMID 340460, 2115809, 2923620, 3042787, 3338458, 8401296 and 6 more]; ALPL [PMID 340460, 2115809, 2923620, 3042787, 3338458, 8401296 and 6 more]; ALPP [PMID 340460, 2115809, 2923620, 3042787, 3338458, 8401296 and 6 more]; CFAP410 [PMID 1968061]; CRAT [PMID 1735445, 1988962, 2355017, 3759988, 6361812, 7892212 and 1 more]; DHODH [PMID 340460, 2115809, 2923620, 3338458, 8401296, 8549872 and 7 more]; ELOVL1 [PMID 1735445, 1988962, 2355017, 6361812, 7892212, 10970790]; ENTPD1 [PMID 340460, 2115809, 2923620, 3081514, 3338458, 8401296 and 6 more]; ENTPD3 [PMID 340460, 2115809, 2923620, 3081514, 3338458, 8401296 and 6 more].
PFKM catalyses a step that precedes the step catalysed by ENTPD8 [PMID 340460, 2115809, 2923620, 3081514, 3338458, 8401296 and 6 more]; ETFDH [PMID 340460, 2115809, 2923620, 3338458, 8401296, 8549872 and 7 more]; GNPAT [PMID 340460, 2115809, 2923620, 3338458, 8401296, 8549872 and 6 more]; GPD1 [PMID 340460, 2115809, 2923620, 3338458, 7772607, 8401296 and 7 more]; GPD2 [PMID 340460, 2115809, 2923620, 3338458, 8401296, 8549872 and 6 more]; HADHB [PMID 340460, 1735445, 1988962, 2115809, 2355017, 2923620 and 14 more]; IDH1 [PMID 1735445, 1988962, 2355017, 6361812, 7892212]; IDH2 [PMID 1735445, 1988962, 2355017, 6361812, 7892212]; LEFTY1 [PMID 340460, 2115809, 2923620, 3338458, 3597357, 8401296 and 7 more]; MARK1 [PMID 1968061]; MYO5B [PMID 340460, 1735445, 1988962, 2115809, 2355017, 2923620 and 14 more]; NDUFA1 [PMID 340460, 2115809, 2923620, 3338458, 7180843, 8401296 and 8 more]; NDUFA10 [PMID 340460, 2115809, 2923620, 3338458, 7180843, 8401296 and 8 more]; NDUFA11 [PMID 340460, 2115809, 2923620, 3338458, 7180843, 8401296 and 8 more]; NDUFA12 [PMID 340460, 2115809, 2923620, 3338458, 7180843, 8401296 and 8 more]; NDUFA13 [PMID 340460, 2115809, 2923620, 3338458, 7180843, 8401296 and 8 more]; NDUFA2 [PMID 340460, 2115809, 2923620, 3338458, 7180843, 8401296 and 8 more]; NDUFA3 [PMID 340460, 2115809, 2923620, 3338458, 7180843, 8401296 and 8 more]; NDUFA4 [PMID 340460, 2115809, 2923620, 3338458, 7180843, 8401296 and 8 more]; NDUFA5 [PMID 340460, 2115809, 2923620, 3338458, 7180843, 8401296 and 8 more]; NDUFA6 [PMID 340460, 2115809, 2923620, 3338458, 7180843, 8401296 and 8 more]; NDUFA7 [PMID 340460, 2115809, 2923620, 3338458, 7180843, 8401296 and 8 more]; NDUFA8 [PMID 340460, 2115809, 2923620, 3338458, 7180843, 8401296 and 8 more]; NDUFA9 [PMID 340460, 2115809, 2923620, 3338458, 7180843, 8401296 and 8 more]; NDUFAB1 [PMID 340460, 2115809, 2923620, 3338458, 7180843, 8401296 and 8 more].
PFKM catalyses a step that precedes the step catalysed by NDUFB1 [PMID 340460, 2115809, 2923620, 3338458, 7180843, 8401296 and 8 more]; NDUFB10 [PMID 340460, 2115809, 2923620, 3338458, 7180843, 8401296 and 8 more]; NDUFB2 [PMID 340460, 2115809, 2923620, 3338458, 7180843, 8401296 and 8 more]; NDUFB3 [PMID 340460, 2115809, 2923620, 3338458, 7180843, 8401296 and 8 more]; NDUFB4 [PMID 340460, 2115809, 2923620, 3338458, 7180843, 8401296 and 8 more]; NDUFB5 [PMID 340460, 2115809, 2923620, 3338458, 7180843, 8401296 and 8 more]; NDUFB6 [PMID 340460, 2115809, 2923620, 3338458, 7180843, 8401296 and 8 more]; NDUFB7 [PMID 340460, 2115809, 2923620, 3338458, 7180843, 8401296 and 8 more]; NDUFB8 [PMID 340460, 2115809, 2923620, 3338458, 7180843, 8401296 and 8 more]; NDUFB9 [PMID 340460, 2115809, 2923620, 3338458, 7180843, 8401296 and 8 more]; NDUFC1 [PMID 340460, 2115809, 2923620, 3338458, 7180843, 8401296 and 8 more]; NDUFC2 [PMID 340460, 2115809, 2923620, 3338458, 7180843, 8401296 and 8 more]; NDUFS1 [PMID 340460, 2115809, 2923620, 3338458, 7180843, 8401296 and 8 more]; NDUFS2 [PMID 340460, 2115809, 2923620, 3338458, 7180843, 8401296 and 8 more]; NDUFS3 [PMID 340460, 2115809, 2923620, 3338458, 7180843, 8401296 and 8 more]; NDUFS4 [PMID 340460, 2115809, 2923620, 3338458, 7180843, 8401296 and 8 more]; NDUFS5 [PMID 340460, 2115809, 2923620, 3338458, 7180843, 8401296 and 8 more]; NDUFS6 [PMID 340460, 2115809, 2923620, 3338458, 7180843, 8401296 and 8 more]; NDUFS7 [PMID 340460, 2115809, 2923620, 3338458, 7180843, 8401296 and 8 more]; NDUFS8 [PMID 340460, 2115809, 2923620, 3338458, 7180843, 8401296 and 8 more]; NDUFV1 [PMID 340460, 2115809, 2923620, 3338458, 7180843, 8401296 and 8 more]; NDUFV2 [PMID 340460, 2115809, 2923620, 3338458, 7180843, 8401296 and 8 more]; NDUFV3 [PMID 340460, 2115809, 2923620, 3338458, 7180843, 8401296 and 8 more]; NME1 [PMID 1735445, 1988962, 2355017, 6361812, 7892212]; NME1-NME2 [PMID 1735445, 1988962, 2355017, 6361812, 7892212].
PFKM catalyses a step that precedes the step catalysed by NME2 [PMID 1735445, 1988962, 2355017, 6361812, 7892212]; NME3 [PMID 1735445, 1988962, 2355017, 6361812, 7892212]; NME4 [PMID 1735445, 1988962, 2355017, 6361812, 7892212]; NME5 [PMID 1735445, 1988962, 2355017, 6361812, 7892212]; NME6 [PMID 1735445, 1988962, 2355017, 6361812, 7892212]; NME7 [PMID 1735445, 1988962, 2355017, 6361812, 7892212]; PFKL [PMID 1968061]; PFKP [PMID 1968061]; PGS1 [PMID 340460, 2115809, 2923620, 3338458, 8401296, 8549872 and 6 more]; PKLR [PMID 1735445, 1988962, 2355017, 6361812, 7892212]; PKM [PMID 1735445, 1988962, 2355017, 6361812, 7892212]; PNPO [PMID 340460, 2115809, 2198022, 2923620, 3338458, 4052378 and 10 more]; PPCDC [PMID 438652, 1735445, 1988962, 2355017, 6173037, 6361812 and 4 more]; PYCR1 [PMID 340460, 2115809, 2923620, 3338458, 3597357, 8401296 and 7 more]; PYCR2 [PMID 340460, 2115809, 2923620, 3338458, 3597357, 8401296 and 7 more]; PYCR3 [PMID 340460, 2115809, 2923620, 3338458, 3597357, 8401296 and 7 more]; SLC1A1 [PMID 1968061, 14530974]; SLC1A2 [PMID 1968061, 14530974]; SLC1A4 [PMID 1968061, 11824937, 14502423]; SLC1A6 [PMID 1968061, 14530974]; SLC1A7 [PMID 1968061, 14530974]; SLC25A20 [PMID 1968061, 10823827]; SLC27A2 [PMID 1735445, 1988962, 2355017, 6361812, 7892212, 9784915 and 1 more]; SLC27A5 [PMID 1735445, 1988962, 2355017, 6361812, 6639941, 7892212]; TUSC3 [PMID 340460, 2115809, 2923620, 3338458, 7180843, 8401296 and 8 more].
PFKM catalyses a step that precedes the step catalysed by VNN1 [PMID 340460, 2115809, 2923620, 3338458, 8401296, 8549872 and 7 more]; VNN2 [PMID 340460, 2115809, 2923620, 3338458, 8401296, 8549872 and 7 more]; VNN3P [PMID 340460, 2115809, 2923620, 3338458, 8401296, 8549872 and 7 more].
PFKM controls consumption of (R)-carnitine [PMID 1735445, 1988962, 2355017, 6361812, 7892212]; 3-cyano-L-alanine [PMID 1968061]; D-fructose 6-phosphate(2-); L-glutamate(1-) [PMID 1968061]; coenzyme A(4-) [PMID 1735445, 1988962, 2355017, 6361812, 7892212]; coenzyme Q10 [PMID 340460, 2115809, 2923620, 3338458, 8401296, 8549872 and 5 more]; gamma-glutamyl-beta-aminopropiononitrile [PMID 1968061]; gamma-glutamyl-beta-cyanoalanine [PMID 1968061]; glycerone phosphate(2-) [PMID 340460, 2115809, 2923620, 3338458, 8401296, 8549872 and 5 more]; sn-glycerol 3-phosphate(2-) [PMID 340460, 2115809, 2923620, 3338458, 8401296, 8549872 and 5 more]; ubiquinol-10 [PMID 340460, 2115809, 2923620, 3338458, 8401296, 8549872 and 5 more].
PFKM controls production of (R)-carnitine [PMID 1735445, 1988962, 2355017, 6361812, 7892212]; 3-cyano-L-alanine [PMID 1968061]; L-glutamate(1-) [PMID 1968061]; coenzyme A(4-) [PMID 1735445, 1988962, 2355017, 6361812, 7892212]; coenzyme Q10 [PMID 340460, 2115809, 2923620, 3338458, 8401296, 8549872 and 5 more]; gamma-glutamyl-beta-aminopropiononitrile [PMID 1968061]; gamma-glutamyl-beta-cyanoalanine [PMID 1968061]; glycerone phosphate(2-) [PMID 340460, 2115809, 2923620, 3338458, 8401296, 8549872 and 5 more]; keto-D-fructose 1,6-bisphosphate; sn-glycerol 3-phosphate(2-) [PMID 340460, 2115809, 2923620, 3338458, 8401296, 8549872 and 5 more]; ubiquinol-10 [PMID 340460, 2115809, 2923620, 3338458, 8401296, 8549872 and 5 more].
PFKM is in a complex with PFKL [PMID 11949936, 14681455]; PFKP.